MNXR194458: reaction in the MetaNetX namespace

Reaction: alpha-Fuc-(1->2)-beta-Gal-(1->3)-beta-GalNAc-(1->4)-[alpha-Neu5Ac-(2->3)]-beta-Gal-(1->4)-Glc + an N-acyl-sphingoid base = a ganglioside Fuc-GM1 + H2O
Mass and charge balanced.

The same reaction in each source database:
- Rhea 65548: a ganglioside Fuc-GM1 + H2O = alpha-Fuc-(1->2)-beta-Gal-(1->3)-beta-GalNAc-(1->4)-[alpha-Neu5Ac-(2->3)]-beta-Gal-(1->4)-Glc + an N-acyl-sphingoid base
